a 9-methyl-3-oxodecanoyl-[acp] (cpd48555) in ModelSEED biochemistry

formula C25H44N3O10PR2S, charge 0; SMILES *[NH2+][C@@H](COP(=O)([O-])OCC(C)(C)[C@@H](O)C(=O)NCCC(=O)NCCSC(=O)CC(=O)CCCCCC(C)C)C(*)=O

MetaCyc 9-Methyl-3-Oxo-Decanoyl-ACPs

Formed in:
- Malonyl-acyl-carrierprotein- + a 7-methyloctanoyl-[acp] <=> CO2 + ACP + a 9-methyl-3-oxodecanoyl-[acp] (rxn57400)
- NADP + a (3R)-3-hydroxy-9-methyldecanoyl-[acp] <=> NADPH + H+ + a 9-methyl-3-oxodecanoyl-[acp] (rxn57679)